Pathway figure: Leptin intracellular signaling pathway
Paper: Leptin: role over central nervous system in epilepsy. Laura Mora-Muñoz, et al. BMC Neurosci. 2018;19:51. PMC6126011, F2
Possible Homo sapiens genes, matched automatically to the figure's text: IRS1, STAT3, PDK1, GRB2, TSC2, TSC1, SOCS3, POMC
Possible Mus musculus genes, matched automatically to the figure's text: Stat3, Pdk1, Grb2, Tsc2, Tsc1, Socs3, Pomc
